Pathway figure: Environmental enrichment regulation of specific Canonical Pathways at the mRNA level (left) and protein level (right)
Paper: CONVERGENT TRANSCRIPTOMICS AND PROTEOMICS OF ENVIRONMENTAL ENRICHMENT AND COCAINE IDENTIFIES NOVEL THERAPEUTIC STRATEGIES FOR ADDICTION. YAFANG ZHANG, et al. Neuroscience. ;339:254-266. PMC5118094, F3
Automatic matches of the figure's words to Homo sapiens gene names (unchecked): GRB2, TBP, ELK1, ADRA1B, ADRA1D, ADRA1A, AGTR1, AVPR1B, CHRM3, AVPR1A, HRH1, GNG10, GNG12, GNG11, GNB1, GNB2, HTR2C, HTR2B, GNG2, GNB3, GNB4, GNB5, HTR2A, GNG5, GNG3, GNG7, CSK, GNA11, GNA14, GNA15, BTK

Caption: Environmental enrichment regulation of specific Canonical Pathways at the mRNA level (left) and protein level (right). (A, B) Comparison of regulated targets for the CREB signaling pathway. Red denotes upregulation by environmental enrichment and green denotes down-regulation. (C, D) Comparison of regulated targets for G-protein coupled receptor signaling. (For interpretation of the references to colour in this figure legend, the reader is referred to the web version of this article.)
